Target: IGFBP5
Organism: Homo sapiens
Identifier: P24593
Protein name: Insulin-like growth factor-binding protein 5

Regulation collected from pathway and interaction resources:
1. PAPPA2 (Pappalysin-2) activates IGFBP5 [HPRD, Wang; PMID 11264294, 9883900]
2. PAPPA (Pappalysin-1) inhibits IGFBP5 [HINT, Wang; PMID 36127359]
3. Signalling regulators without a cited paper, each activates IGFBP5: MN1, PTH [Wang]
4. CEBPA (CCAAT/enhancer-binding protein alpha) induces transcription of IGFBP5 [ExTRI, GEREDB, NTNU.Curated, PAZAR, DoRothEA confidence D; PMID 20127863, 20583135]
5. TFAP2A (Transcription factor AP-2-alpha) induces transcription of IGFBP5 [DoRothEA-A, ExTRI, HTRI, HTRIdb, TRRUST, DoRothEA confidence A; PMID 15956342, 7559606]
6. EPAS1 (Endothelial PAS domain-containing protein 1) regulates transcription of IGFBP5 [PAZAR; PMID 20061373]
7. ETV6 (Transcription factor ETV6) induces transcription of IGFBP5 [TRRUST, DoRothEA confidence D; PMID 17242174]
8. PGR (Progesterone receptor) induces transcription of IGFBP5 [ExTRI, NTNU.Curated; PMID 10473602]
9. RELA (Transcription factor p65) induces transcription of IGFBP5 [HTRI, HTRIdb, DoRothEA confidence D; PMID 18226221]
10. TFAP2B (Transcription factor AP-2-beta) represses transcription of IGFBP5 [ExTRI, GOA; PMID 7559606]
11. hsa-miR-140 targets the mRNA of IGFBP5 [miRecords; PMID 19948051]
12. hsa-miR-203a-3p targets the mRNA of IGFBP5 [miRTarBase; PMID 34696757]
13. hsa-miR-204-5p targets the mRNA of IGFBP5 [ncRDeathDB; PMID 25603050]
14. hsa-miR-211 targets the mRNA of IGFBP5 [miRTarBase; PMID 24039954]
15. Binding partners, no direction known: BAG6 [HPRD, SPIKE; PMID 16169070, 16713569]; CLEC17A [HuRI, IntAct; PMID 32296183]; F2 [HINT, HPRD; PMID 9528953, 9883900]; FHL2 [HPRD, Lit-BM-17, SPIKE; PMID 11821401, 16713569]; PNO1 [HPRD, SPIKE; PMID 16169070]; SERPINE1 [HPRD, SPIKE; PMID 9202242, 16713569]; SLC38A1 [HuRI, IntAct; PMID 32296183]; SPP1 [HPRD, SPIKE; PMID 10698186, 16713569]; THBS1 [HINT, HPRD; PMID 10698186, 15700281]

Intercellular roles and location: ecm, extracellular, intracellular, ligand, ligand regulator, secreted